Metabolic pathway of LDL, HDL and TG, including diseases
Homo sapiens pathway, WikiPathways WP4522
Classified as: triacylglycerol metabolic pathway; familial combined hyperlipidemia; cholesterol-ester transfer protein deficiency; lipoprotein metabolic pathway; familial combined hyperlipidemia pathway; familial lipoprotein lipase deficiency; Tangier disease; familial apolipoprotein C-II deficiency; abetalipoproteinemia; altered lipoprotein metabolic pathway; autosomal recessive hypercholesterolemia; hypobetalipoproteinemia; disease pathway

This pathway shows genetic disorders related to lipoprotein metabolism. Two plasmalipoproteins, LDL and HDL, and one plasma lipid, triglyceride (TG), play an important role in this pathway. Hydrophobic lipids and fat-soluble vitamins are normally transported to the site of their uptake by transporters called lipoproteins, and any deregulation of the plasma concentrations of these proteins can cause dyslipidemias. Disorders resulting from an enzyme deficiency are highlighted in pink. More details on the composition of the various lipoproteins in this pathway are visualised in WP3601.

This pathway was inspired by Chapter 43 of the book of Blau (ISBN 3642403360 (978-3642403361)).

How the pathway is wired:
- APOC2 -> Apolipoprotein C2 deficiency (dashed line)
- Intestine -> Chylomicron (APOC2, apo B-48 (APOB), APOE) (catalysed by MTTP; linked disease: Abetalipoproteinemia; PMID 23475612, 8939939, 26224785, 25108285, 22236406)
- Intestine -> HDL3 (APOA1, APOA2)
- Chylomicron (APOC2, apo B-48 (APOB), APOE) => Remnant (apo B-48 (APOB), APOE) (catalysed by LPL; linked disease: Lipoprotein lipase deficiency)
- Remnant (apo B-48 (APOB), APOE) -> Remnant receptor [liver]
- HDL3 (APOA1, APOA2) => HDL2 (APOA1) (catalysed by LIPG; linked disease: Hepatic lipase deficiency; Rhea 38497; PMID 23066022)
- HDL2 (APOA1) => HDL3 (APOA1, APOA2) (catalysed by LCAT; linked disease: Familial LCAT deficiency (partial); Familial LCAT deficiency (complete))
- HDL2 (APOA1) => SCARB1 [liver]
- HDL2 (APOA1) => (VLDL, B100 (APOB), APOC2, APOE)
- SCARB1 [liver] => HDL3 (APOA1, APOA2)
- SCARB1 [liver] -> Scavenger receptor B1 deficiency (dashed line)
- (VLDL, B100 (APOB), APOC2, APOE) => (IDL, B100 (APOB), APOE) (catalysed by LPL)
- (IDL, B100 (APOB), APOE) => (LDL, B100 (APOB)) (catalysed by LIPC; linked disease: Hepatic lipase deficiency; Rhea 12046; PMID 11717312)
- (LDL, B100 (APOB)) => LDLR [liver]
- LDLR [liver] => (VLDL, B100 (APOB), APOC2, APOE) (catalysed by MTP (MTTP); linked disease: Abetalipoproteinemia; PMID 23475612, 8939939, 26224785, 25108285, 22236406)
- LDLR [liver] -> Familial hypercholesterolemia heterozygous; Familial hypercholesterolemia homozygous (dashed line)
- apo B-48 (APOB) -> Hypobetalipoproteinemia (dashed line)
- APOE -> Dysbetalipoproteinemia (dashed line)
- APOA1 -> Apolipoprotein A-1 deficiency (dashed line)
- Cholesterol [cholesterol pool] -> ([Steroid biosynthesis (general overview)], [Classical steroidogenesis (including diseases)], [Alternative steroidogenesis (including diseases)]) (dashed line; Cholesterol is the precursor for steroid hormones.)
- Cholesterol [cell] -> [Vit. D pathway] (dashed line; Cholesterol is the precursor for Vitamin D.)
- Cell => HDL3 (APOA1, APOA2) (catalysed by ABCA1; linked disease: Tangier disease)
- Cholesterol [cholesterol pool] -> ([Oxysterols], [Bile acids]) (dashed line; Cholesterol is the precursor for Oxysterols and Bile acids.)
- ([Oxysterols], [Bile acids]) stimulates [Nuclear hormone receptors (involved in sterol metabolism)] (Oxysterols and Bile acids are activators of nuclear hormone receptors, which are involved in sterol metabolism.)
- B100 (APOB) -> Hypobetalipoproteinemia (dashed line)
- B100 (APOB) binds LDLR [cell] + Cholesterol pool (Cholesterol)
- B100 (APOB) -> Familial defective apolipoprotein B (dashed line)
- (B100 (APOB), APOC2, APOE) => HDL2 (APOA1) (catalysed by CETP; linked disease: Cholesteryl ester transfer protein deficiency)
- LDLRAP1 [liver] -> Autosomal recessive hypercholesterolemia (dashed line)
- LDLRAP1 [liver] stimulates LDLR [liver]
- ANXA2 -| PCSK9 (PMID 24808179)
- PCSK9 modifies APOA2 (PMID 18039658)
- PCSK9 modifies APOE (PMID 18039658)
- PCSK9 modifies VLDL (PMID 18039658)
- PCSK9 binds LDLR [liver] (PMID 17215125)
- PCSK9 -> Autosomal dominant hypercholesterolemia; PCSK9 deficiency with low LDL (dashed line)

Also drawn, without a connecting line: Cyclic fatty acids

Members (17): LPL, LDLR, SCARB1, LCAT, LDLRAP1, LIPC, LIPG, CETP, ANXA2, MTTP, APOC2, PCSK9, ABCA1, APOB, APOE, APOA1, APOA2

Compounds: Cholesterol, Cyclic fatty acids, VLDL, IDL, LDL

Linked pathways: Oxysterols; Nuclear hormone receptors (involved in sterol metabolism); Vit. D pathway; Steroid biosynthesis (general overview); Classical steroidogenesis (including diseases); Alternative steroidogenesis (including diseases); Bile acids
Diagram labels: Legend; Cholesterol is the precursor for steroid hormones.; Disease; Metabolite; Biomarker; Protein; Pathway; Conversion; Stimulation; Catalysis; Connection to disease; Endocytosis; Liver
Notes on components:
- [Oxysterols]: "Oxysterols are oxygenated derivatives of cholesterol or its sterol precursors, e.g. 7-dehydrocholesterol (7-DHC) or desmosterol" [ PubMed 27068984].
- [Oxysterols]: See https://www.wikipathways.org/index.php/Pathway:WP4346 for mouse version (Human will be created at some point).
- SCARB1: SR-B1; AKA SCARB1; Receptor for HDL, mediating selective uptake of cholesteryl ether and HDL-dependent cholesterol efflux.
- LCAT: AKA Lecithin-cholesterol acyl transferase
- LDLRAP1: AKA Low density lipoprotein receptor adapter protein 1; ARH1
- LDLRAP1: "Adapter protein (clathrin-associated sorting protein (CLASP)) required for efficient endocytosis of the LDL receptor (LDLR) in polarized cells such as hepatocytes and lymphocytes, but not in non-polarized cells (fibroblasts). May be required for LDL binding and internalization but not for receptor clustering in coated pits. May facilitate the endocytocis of LDLR and LDLR-LDL complexes from coated pits by stabilizing the interaction between the receptor and the structural components of the pits. May also be involved in the internalization of other LDLR family members." [https://www.uniprot.org/uniprot/Q5SW96]
- LIPC: HL; EC 3.1.1.3
- LIPG: HL; EC 3.1.1.3 aka LIPC
- MTTP: MTP; "Catalyzes the transport of triglyceride, cholesteryl ester, and phospholipid between phospholipid surfaces. Required for the secretion of plasma lipoproteins that contain apolipoprotein B." [https://www.uniprot.org/uniprot/P55157]
- APOC2: C-II; AKA Apolipoprotein C2; cofactor for lipoprotein lipase (LPL) enzyme.
- Remnant receptor: "The chylomicron remnant receptor accepts apoE as a ligand. Chylomicron remnants are removed from the circulation exclusively by the liver, probably because these large complexes can penetrate the unique sinusoidal vascular space. The multifunctional, α2-macroglobulin/LDL receptor-related protein (LRP) is the chylomicron remnant receptor" [https://doi.org/10.1016/B978-1-4160-6189-2.00072-X]
- apo B-48 (APOB): "Apolipoprotein B(apo B) occurs in the plasma in 2 main isoforms, ApoB48 and ApoB100. ApoB48 is generated when a stop codon (UAA) is created by RNA editing. As a result of the RNA editing, ApoB48 and ApoB100 share a common N-terminal sequence, but ApoB48 lacks ApoB100's C-terminal LDL receptor binding region. In fact, ApoB48 is so called because it constitutes 48% of the sequence for ApoB100. ApoB 48 is a unique protein to chylomicrons from the small intestine. After most of the lipids in the chylomicron have been absorbed, ApoB48 returns to the liver as part of the chylomicron remnant, where it is endocytosed and degraded." [https://en.wikipedia.org/wiki/Apolipoprotein_B]
- apo B-48 (APOB): Synthesized in small intestine.
- apo B-48 (APOB): Transcript ID: ENST00000233242.4
- APOE: E; AKA APo E, a ligand for receptor mediated endocytosis.
- VLDL: Very low-density lipoprotein (VLDL) is one of the two main TG (triglyceride or triacylglycerol) carrying lipoproteins, which are spheroidal macromolecular complexes responsible for transporting lipids through plasma.
- B100 (APOB): "Apoprotein B100 (ApoB-100) is embedded in the outer phospholipid layer of LDL particles." [https://en.wikipedia.org/wiki/LDL_receptor]
- B100 (APOB): Synthesized in liver.
- APOA1: A-I; AKA Apo A-I; activator of lecithin-cholesterol acyl transferase (LCAT).
- APOA2: A-II; AKA Apolipoprotein A-II
- IDL: Itermediate-density lipoprotein (IDL), physiologically a short lived species, containd around equimolar amounts of cholesterol and Triglycerides (TG).
- LDL: Low-density lipoprotein (LDL) is one of the two main cholesterol carrying lipoproteins, which are spheroidal macromolecular complexes responsible for transporting lipids through plasma.
- MTP (MTTP): "Catalyzes the transport of triglyceride, cholesteryl ester, and phospholipid between phospholipid surfaces. Required for the secretion of plasma lipoproteins that contain apolipoprotein B." [https://www.uniprot.org/uniprot/P55157]
Literature for components:
- [Oxysterols]: PMID 27068984
- SCARB1: PMID 26965621
- LDLRAP1: PMID 15728179
- ANXA2: PMID 24808179
- PCSK9: PMID 17215125
References:
- Rehberg EF et al. (1996) A novel abetalipoproteinemia genotype. Identification of a missense mutation in the 97-kDa subunit of the microsomal triglyceride transfer protein that prevents complex formation with protein disulfide isomerase. J Biol Chem. PMID 8939939
- Brousseau ME et al. (2004) Effects of an inhibitor of cholesteryl ester transfer protein on HDL cholesterol. N Engl J Med. PMID 15071125
- Higgins MJ et al. (1975) A new type of familial hypercholesterolaemia. Lancet. PMID 52771
- Berger GM (1987) An incomplete form of familial lipoprotein lipase deficiency presenting with type I hyperlipoproteinemia. Am J Clin Pathol. PMID 3630977
- Allen JM et al. (1980) Cadiovascular complications of homozygous familial hypercholesterolaemia. Br Heart J. PMID 7426196
- Hegele RA (2009) Plasma lipoproteins: geneticinfluences and clinical implications. Nat Rev Genet. PMID 19139765
- Abifadel M et al. (2003) Mutations in PCSK9 cause autosomal dominant hypercholesterolemia. Nat Genet. PMID 12730697
- Carlson LA et al. (1985) Evidence for deficiency of high density lipoprotein lecithin: cholesterol acyltransferase activity (alpha-LCAT) in fish eye disease. Acta Med Scand. PMID 4061122
- Di Filippo M et al. (2012) Molecular and functional analysis of two new MTTP gene mutations in an atypical case of abetalipoproteinemia. J Lipid Res. PMID 22236406
- Assmann G et al. (1977) The lipoprotein abnormality in Tangier disease: quantitation of A apoproteins. J Clin Invest. PMID 190272
- Khatun I et al. (2013) Loss of both phospholipid and triglyceride transfer activities of microsomal triglyceride transfer protein in abetalipoproteinemia. J Lipid Res. PMID 23475612
- Mishra SK et al. (2005) Functional dissection of an AP-2 beta2 appendage-binding sequence within the autosomal recessive hypercholesterolemia protein. J Biol Chem. PMID 15728179
- Lee J et al. (2014) Abetalipoproteinemia and homozygous hypobetalipoproteinemia: a framework for diagnosis and management. J Inherit Metab Dis. PMID 24288038
- Glueck CJ et al. (1975) Familial hyperalphalipoproteinemia. Arch Intern Med. PMID 168823
- Breckenridge WC et al. (1982) Lipoprotein abnormalities associated with a familial deficiency of hepatic lipase. Atherosclerosis. PMID 6961921
- Horton JD et al. (2007) Molecular biology of PCSK9: its role in LDL metabolism. Trends Biochem Sci. PMID 17215125
- Albers JJ et al. (1981) Familial lecithin-cholesterol acyltransferase: identification of heterozygotes with half-normal enzyme activity and mass. Hum Genet. PMID 7327552
- Innerarity TL et al. (1987) Familial defective apolipoprotein B-100: low density lipoproteins with abnormal receptor binding. Proc Natl Acad Sci U S A. PMID 3477815
- Kathiresan S (2008) A PCSK9 missense variant associated with a reduced risk of early-onset myocardial infarction. N Engl J Med. PMID 18499582
- Walsh MT et al. (2015) Novel Abetalipoproteinemia Missense Mutation Highlights the Importance of the N-Terminal β-Barrel in Microsomal Triglyceride Transfer Protein Function. Circ Cardiovasc Genet. PMID 26224785
- Assmann G et al. (1977) Isolation and characterization of an abnormal high density lipoprotein in Tangier Diesase. J Clin Invest. PMID 194920
- Ajees AA et al. (2006) Crystal structure of human apolipoprotein A-I: insights into its protective effect against cardiovascular diseases. Proc Natl Acad Sci U S A. PMID 16452169
- Ly K et al. (2014) Annexin A2 reduces PCSK9 protein levels via a translational mechanism and interacts with the M1 and M2 domains of PCSK9. J Biol Chem. PMID 24808179
- Anchors JM et al. (1986) ApoE deficiency: markedly decreased levels of cellular ApoE mRNA. Biochem Biophys Res Commun. PMID 3004475
- Al-Kateb H et al. (2002) Mutation in the ARH gene and a chromosome 13q locus influence cholesterol levels in a new form of digenic-recessive familial hypercholesterolemia. Circ Res. PMID 12016260
- Haemmerle G et al. (2002) Hormone-sensitive lipase deficiency in mice causes diglyceride accumulation in adipose tissue, muscle, and testis. J Biol Chem. PMID 11717312
- Frohlich J et al. (1982) Detection of heterozygotes for familial lecithin: cholesterol acyltransferase (LCAT) deficiency. Am J Hum Genet. PMID 6805319
- Brunzell JD et al. (1983) Plasma lipoproteins in familial combined hyperlipidemia and monogenic familial hypertriglyceridemia. J Lipid Res. PMID 6403642
- Blau Nenad et al. (2014) Physician's Guide to the Diagnosis, Treatment, and Follow-Up of Inherited Metabolic Diseases 9783642403361. ISBN 9783642403361
- Zanoni P et al. (2016) Rare variant in scavenger receptor BI raises HDL cholesterol and increases risk of coronary heart disease. Science. PMID 26965621
- Brunham LR et al. (2011) Novel mutations in scavenger receptor BI associated with high HDL cholesterol in humans. Clin Genet. PMID 21480869
- Dewey FE et al. (2017) Genetic and Pharmacologic Inactivation of ANGPTL3 and Cardiovascular Disease. N Engl J Med. PMID 28538136
- Miller SA et al. (2014) Novel missense MTTP gene mutations causing abetalipoproteinemia. Biochim Biophys Acta. PMID 25108285
- Auwerx JH et al. (1989) Defective enzyme protein in lipoprotein lipase deficiency. Eur J Clin Invest. PMID 2511019
- Baggio G et al. (1986) Apolipoprotein C-II deficiency syndrome. Clinical features, lipoprotein characterization, lipase activity, and correction of hypertriglyceridemia after apolipoprotein C-II administration in two affected patients. J Clin Invest. PMID 3944267
- Poirier S et al. (2008) The proprotein convertase PCSK9 induces the degradation of low density lipoprotein receptor (LDLR) and its closest family members VLDLR and ApoER2. J Biol Chem. PMID 18039658
- Griffiths WJ et al. (2016) Current trends in oxysterol research. Biochem Soc Trans. PMID 27068984
- Eichmann TO et al. (2012) Studies on the substrate and stereo/regioselectivity of adipose triglyceride lipase, hormone-sensitive lipase, and diacylglycerol-O-acyltransferases. J Biol Chem. PMID 23066022